# Atorvastatin calcium propylene glycol solvate
KEGG drug D11095

Properties:
* Formula: (C33H34FN2O5)2. C3H8O2. Ca
* Exact mass: 1230.5054
* Mol weight: 1231.43

Efficacy:
* Antihyperlipidemic, HMG-CoA reductase inhibitor

Diseases:
* Hyperlipidemia

Targets:
* HMGCR

Pathways of the targets:
* Terpenoid backbone biosynthesis (hsa00900)

Metabolism:
* Enzyme: CYP3A4
* Transporter: ABCB1, ABCG2, SLCO1B1, SLCO1B3

Class:
* Hypolipidemic agent
* DG01946  Hypolipidemic agent
* DG01660  HMG-CoA reductase inhibitor
* Metabolizing enzyme substrate
* DG01633  CYP3A/CYP3A4 substrate
* DG02913  CYP3A4 substrate
* Transporter substrate
* DG01665  ABCB1 substrate
* DG01913  ABCG2 substrate
* DG02856  SLCO1B1 substrate
* DG02932  SLCO1B3 substrate

Products:
* ATORVASTATIN CALCIUM (A-S Medication Solutions), ATORVASTATIN CALCIUM (A-S Medication Solutions), ATORVASTATIN CALCIUM (A-S Medication Solutions), ATORVASTATIN CALCIUM (A-S Medication Solutions), ATORVASTATIN CALCIUM (A-S Medication Solutions), ATORVASTATIN CALCIUM (A-S Medication Solutions), ATORVASTATIN CALCIUM (A-S Medication Solutions), ATORVASTATIN CALCIUM (A-S Medication Solutions), ATORVASTATIN CALCIUM (American Health Packaging), ATORVASTATIN CALCIUM (Aphena Pharma Solutions - Tennessee), ATORVASTATIN CALCIUM (Aphena Pharma Solutions - Tennessee), ATORVASTATIN CALCIUM (Apotex Corp.), ATORVASTATIN CALCIUM (AvPAK), ATORVASTATIN CALCIUM (Bryant Ranch Prepack), ATORVASTATIN CALCIUM (Bryant Ranch Prepack), ATORVASTATIN CALCIUM (Cardinal Health 107), ATORVASTATIN CALCIUM (Cardinal Health 107), ATORVASTATIN CALCIUM (Cardinal Health 107), ATORVASTATIN CALCIUM (Cardinal Health 107), ATORVASTATIN CALCIUM (Major Pharmaceuticals), ATORVASTATIN CALCIUM (Major Pharmaceuticals), ATORVASTATIN CALCIUM (NCS HealthCare of KY), ATORVASTATIN CALCIUM (NCS HealthCare of KY), ATORVASTATIN CALCIUM (NCS HealthCare of KY), ATORVASTATIN CALCIUM (NORTHSTAR RX LLC), ATORVASTATIN CALCIUM (Northwind Health Company), ATORVASTATIN CALCIUM (Northwind Health Company), ATORVASTATIN CALCIUM (Northwind Health Company), ATORVASTATIN CALCIUM (Northwind Health Company), ATORVASTATIN CALCIUM (NuCare Pharmaceuticals), ATORVASTATIN CALCIUM (NuCare Pharmaceuticals), ATORVASTATIN CALCIUM (NuCare Pharmaceuticals), ATORVASTATIN CALCIUM (NuCare Pharmaceuticals), ATORVASTATIN CALCIUM (PD-Rx Pharmaceuticals), ATORVASTATIN CALCIUM (PD-Rx Pharmaceuticals), ATORVASTATIN CALCIUM (PD-Rx Pharmaceuticals), ATORVASTATIN CALCIUM (Proficient Rx LP), ATORVASTATIN CALCIUM (Proficient Rx LP), ATORVASTATIN CALCIUM (QPharma), ATORVASTATIN CALCIUM (QPharma), ATORVASTATIN CALCIUM (Quallent), ATORVASTATIN CALCIUM (REMEDYREPACK), ATORVASTATIN CALCIUM (REMEDYREPACK), ATORVASTATIN CALCIUM (REMEDYREPACK), ATORVASTATIN CALCIUM (Unit Dose Solutions)

Classification:
* Anatomical Therapeutic Chemical (ATC) classification > C CARDIOVASCULAR SYSTEM > C10 LIPID MODIFYING AGENTS > C10A LIPID MODIFYING AGENTS, PLAIN > C10AA HMG CoA reductase inhibitors > C10AA05 Atorvastatin
* USP drug classification > Cardiovascular Agents > Dyslipidemics, HMG CoA Reductase Inhibitors > Atorvastatin
* USP drug classification > Kidney Agents > HMG CoA Reductase Inhibitors > Atorvastatin
* Drug groups > Hypolipidemic agent > DG01946  Hypolipidemic agent > DG01660  HMG-CoA reductase inhibitor > DG00355  Atorvastatin
* Drug groups > Metabolizing enzyme substrate > DG01633  CYP3A/CYP3A4 substrate > DG02913  CYP3A4 substrate > DG00355  Atorvastatin
* Drug groups > Transporter substrate > DG01665  ABCB1 substrate > DG00355  Atorvastatin
* Drug groups > Transporter substrate > DG01913  ABCG2 substrate > DG00355  Atorvastatin
* Drug groups > Transporter substrate > DG02856  SLCO1B1 substrate > DG00355  Atorvastatin
* Drug groups > Transporter substrate > DG02932  SLCO1B3 substrate > DG00355  Atorvastatin
* Target-based classification of drugs > Enzymes > Oxidoreductases (EC1) > Dehydrogenases > HMGCR
* Drug metabolizing enzymes and transporters [br08309.html] > Drug metabolizing enzymes
* Drug metabolizing enzymes and transporters [br08309.html] > Drug transporters

Comment:
* ATC code: C10AA05
* Chemical structure group: DG00355
* Product (DG00355): D02258<JP/US> D11095<US>
* Product (mixture): D08488<JP/US>

Cross-references:
* CAS: 1040350-07-9
* PubChem: 376219020
